SMPDL3A, sphingomyelin phosphodiesterase, acid-like 3A (Homo sapiens)

Lipid-related gene in the LIPID MAPS Proteome Database (LMP006343). Gene ID 10924. UniProt Q92484.

Synonyms: ASM3A; ASML3a; yR36GH4.1
Alternate names: acid sphingomyelinase-like phosphodiesterase 3a; 0610010C24Rik; ASM-like phosphodiesterase 3a
Map Location: 6q22.31
EC Number: 3.1.4.-
Similarity: Belongs to the acid sphingomyelinase family.
Subcellular Location: Secreted .
GO function: hydrolase activity, acting on glycosyl bonds (IEA); sphingomyelin phosphodiesterase activity (IEA)
GO process: sphingomyelin catabolic process (IEA)
GO component: extracellular space (IEA); extracellular vesicular exosome (IDA)
Domains: Acid sphingomyelinase-like phosphodiesterase, predicted; Calcineurin-like phosphoesterase domain, apaH type; Metallo-dependent phosphatase-like